Organism: Epichloe festucae E2368
Core enzymes: NRPS

Genes, in cluster order
- sidN (AET13875.1): nonribosomal peptide synthetase SidN

References: PMID 23658520, doi:10.1371/journal.ppat.1003332

The cluster makes epichloenin A (FunBGCs FBGC00394).